Reaction: a fatty acyl-[ACP] (MNXM1090837) + an alpha-Kdo-(2->4)-alpha-Kdo-(2->6)-(acyl)-lipid IVA (MNXM1133695) = holo-[ACP] (MNXM1091285) + an alpha-Kdo-(2->4)-alpha-Kdo-(2->6)-lipid A (MNXM1133696)
Not balanced or not checked.
Compounds:
- a fatty acyl-[ACP] (MNXM1090837; rheaG:14125)
- an alpha-Kdo-(2->4)-alpha-Kdo-(2->6)-(acyl)-lipid IVA (MNXM1133695; chebi:176430), C41H55N2O38P2*5, charge -6, SMILES [*]C(=O)O[C@H]([*])CC(=O)N[C@H]1[C@H](OC[C@H]2O[C@H](OP(=O)([O-])[O-])[C@H](NC(=O)C[C@@H]([*])O)[C@@H](OC(=O)C[C@@H]([*])O)[C@@H]2O)O[C@H](CO[C@]2(C(=O)[O-])C[C@@H](O[C@]3(C(=O)[O-])C[C@@H](O)[C@@H](O)[C@@H]([C@H](O)CO)O3)[C@@H](O)[C@@H]([C@H](O)CO)O2)[C@@H](OP(=O)([O-])[O-])[C@@H]1OC(=O)C[C@@H]([*])O
- holo-[ACP] (MNXM1091285; rheaG:9685)
- an alpha-Kdo-(2->4)-alpha-Kdo-(2->6)-lipid A (MNXM1133696; chebi:176431), C42H54N2O39P2*6, charge -6, SMILES [*]C(=O)O[C@H]([*])CC(=O)N[C@H]1[C@H](OC[C@H]2O[C@H](OP(=O)([O-])[O-])[C@H](NC(=O)C[C@@H]([*])O)[C@@H](OC(=O)C[C@@H]([*])O)[C@@H]2O)O[C@H](CO[C@]2(C(=O)[O-])C[C@@H](O[C@]3(C(=O)[O-])C[C@@H](O)[C@@H](O)[C@@H]([C@H](O)CO)O3)[C@@H](O)[C@@H]([C@H](O)CO)O2)[C@@H](OP(=O)([O-])[O-])[C@@H]1OC(=O)C[C@@H]([*])OC([*])=O

The same reaction in each source database:
- Rhea: an alpha-Kdo-(2->4)-alpha-Kdo-(2->6)-(acyl)-lipid IVA + a fatty acyl-[ACP] = an alpha-Kdo-(2->4)-alpha-Kdo-(2->6)-lipid A + holo-[ACP]

Names: acyl-Kdo2-lipid IVA acyltransferase
EC numbers: 2.3.1.243 (acyl-Kdo2-lipid IVA acyltransferase)
Source identifiers: Rhea 69400
MetaNetX MNXR201257
